Reaction: H+ + CTP + Mo-Molybdopterin <-> Diphosphate + Mo-molybdopterin cytosine dinucleotide (SABIO-RK)

Escherichia coli: molybdenum cofactor cytidylyltransferase (EC 2.7.7.76).
  H+ + CTP + Mo-Molybdopterin => Diphosphate + Mo-molybdopterin cytosine dinucleotide; rate law Michaelis-Menten; recombinant; pH 7.2; concentration(Mg2+) 0.001 M, concentration(Mo-Molybdopterin) 0.0001 M, concentration(CTP) 1e-06 to 0.0001 M, concentration(unknown compound) 1e-06 M, kcat 0.006167 ± 0.0001667 s^-1, Km(CTP) 3.4e-06 ± 4e-07 M
  Mo-Molybdopterin + H+ + CTP => Mo-molybdopterin cytosine dinucleotide + Diphosphate; rate law Michaelis-Menten; recombinant; pH 7.2; Km(CTP) 4.6e-06 ± 5e-07 M, concentration(CTP) 1e-06 to 0.0001 M, kcat 0.003 ± 0.0001667 s^-1, concentration(Mo-Molybdopterin) 0.0001 M, concentration(unknown compound) 1e-06 M, concentration(Mn2+) 0.001 M